Pathway figure: Diagram of surface inhibitory receptors and mechanisms of T cell exhaustion
Paper: T Cell Exhaustion in Cancer Immunotherapy: Heterogeneity, Mechanisms, and Therapeutic Opportunities. Yang Yu, et al. Adv Sci (Weinh). 2026 Jun;13(35). PMC13292197, F4
Possible Homo sapiens genes, matched automatically to the figure's text: CD86, CD80, CD28, APC, MTOR, CD226, TIGIT, LAG3, CEACAM1, FGL1, CD4, LCK, FYN, GRB2, EOMES

Caption: Diagram of surface inhibitory receptors and mechanisms of T cell exhaustion. (A) PD‐1, one of the most prominent markers of T cell exhaustion, suppresses downstream AKT and ERK activation by engaging PD‐L1 or PD‐L2 and recruiting phosphatases that propagate inhibitory signaling pathways. Additionally, PD‐1 can impede cell cycle progression through inhibition of CDKs. ICIs targeting the PD‐1 pathway have emerged as a cornerstone in the treatment of various malignancies. (B) CTLA‐4 competitively binds to CD80 and CD86, thereby attenuating the CD28‐mediated costimulatory signal and indirectly promoting T cell exhaustion via activation of the IDO pathway. (C) Following PD‐1 and CTLA‐4, TIGIT has emerged as a promising novel target in cancer immunotherapy. Upon activation, TIGIT interferes with the PI3K‐MAPK and NF‐κB signaling cascades, dampens TCR signaling, and is closely associated with T cell exhaustion across multiple cancer types. (D) LAG‐3 is highly expressed on exhausted T cells, and its interaction with MHC‐II and FGL‐1 compromises antigen presentation by APCs or directly suppresses T cell function. Therapeutic strategies targeting LAG‐3, particularly in combination with PD‐1 blockade, have demonstrated enhanced efficacy in restoring anti‐tumor T cell responses. (E) Similarly, TIM‐3 functions as a negative regulatory receptor that promotes T cell exhaustion in both tumor microenvironments and chronic viral infections; its engagement with ligands such as Gal‐9 can trigger apoptosis or augment immunosuppressive mechanisms. Currently, numerous immunotherapies directed against these inhibitory receptors, particularly combinatorial approaches, are advancing rapidly, offering new prospects for overcoming T cell exhaustion and reinvigorating anti‐tumor immunity, with notable achievements already observed in clinical settings. A comprehensive understanding of the intricate regulatory mechanisms governing these receptors, as well as their context‐dependent roles across diverse cell populations and tissue microenvironments, is critical for refining current therapeutic regimens and developing more precise, effective combination strategies. Abbreviations: PD‐1, programmed death protein 1; PD‐L1, programmed death‐ligand 1; PD‐L2, programmed death‐ligand 2; CDKs, cyclin‐dependent kinases; ICI, immune checkpoint inhibitor; CTLA‐4, cytotoxic T lymphocyte‐associated antigen 4; IDO, indoleamine 2,3‐Dioxygenase; TIGIT, T cell immunoreceptor with Ig and ITIM domains; TCR, T cell receptor; MHC‐II, MHC class II molecule; LAG‐3, Lymphocyte‐activation gene 3; FGL‐1, fibrinogen‐like protein 1; APC, antigen‐presenting cell; TIM‐3, T cell immunoglobulin and mucin‐domain containing‐3; Gal‐9, galectin‐9
